MNXR199121: 2alpha-hydroxytaxusin,[reduced NADPH---hemoprotein reductase]:oxygen 7-oxidoreductase

Reaction: [Reduced NADPH---hemoprotein reductase] (MNXM728239) + O2 (MNXM735438) + 2alpha-hydroxytaxusin (MNXM97388) = [Oxidized NADPH---hemoprotein reductase] (MNXM729103) + 2alpha,7beta-dihydroxytaxusin (MNXM97387) + H2O (WATER)
Not balanced or not checked.
Compounds:
- [Reduced NADPH---hemoprotein reductase] (MNXM728239; keggC:C03024)
- O2 (MNXM735438; chebi:15379), O2, charge 0, SMILES O=O
- 2alpha-hydroxytaxusin (MNXM97388; chebi:190505), C28H40O9, charge 0, SMILES C=C1[C@@H](OC(C)=O)CC[C@@]2(C)[C@@H](OC(C)=O)[C@H](OC(C)=O)C3=C(C)[C@@H](OC(C)=O)C[C@@H]([C@@H](O)[C@H]12)C3(C)C
- [Oxidized NADPH---hemoprotein reductase] (MNXM729103; keggC:C03161)
- 2alpha,7beta-dihydroxytaxusin (MNXM97387; chebi:190506), C28H40O10, charge 0, SMILES C=C1[C@@H](OC(C)=O)C[C@H](O)[C@@]2(C)[C@@H](OC(C)=O)[C@H](OC(C)=O)C3=C(C)[C@@H](OC(C)=O)C[C@@H]([C@@H](O)[C@H]12)C3(C)C
- H2O (WATER; mnx:WATER), H2O, charge 0, SMILES [H]O[H]
EC numbers: 1.14.14.182 (taxoid 7beta-hydroxylase)

The same reaction in each source database:
- KEGG R13018 (2alpha-hydroxytaxusin,[reduced NADPH---hemoprotein reductase]:oxygen 7-oxidoreductase): 2alpha-Hydroxytaxusin + [Reduced NADPH---hemoprotein reductase] + Oxygen <=> 2alpha,7beta-Dihydroxytaxusin + [Oxidized NADPH---hemoprotein reductase] + H2O
